Voltage-gated T-type calcium channel (ICaT)

Organism: Homo sapiens

Subunits:
Voltage-dependent T-type calcium channel subunit alpha-1H (CACNA1H, UniProt O95180). Voltage-sensitive calcium channels (VSCC) mediate the entry of calcium ions into excitable cells and are also involved in a variety of calcium-dependent processes, including muscle contraction, hormone or neurotransmitter release, gene expression, cell motility, cell division and cell death. The isoform alpha-1H gives rise to T-type calcium currents. T-type calcium channels belong to the "low-voltage activated (LVA)" group and are strongly blocked by nickel and mibefradil. A particularity of this type of channels is an opening at quite negative potentials, and a voltage-dependent inactivation. T-type channels serve pacemaking functions in both central neurons and cardiac nodal cells and support calcium signaling in secretory cells and vascular smooth muscle. They may also be involved in the modulation of firing patterns of neurons which is important for information processing as well as in cell growth processes
Voltage-dependent T-type calcium channel subunit alpha-1G (CACNA1G, UniProt O43497). Voltage-sensitive calcium channels (VSCC) mediate the entry of calcium ions into excitable cells and are also involved in a variety of calcium-dependent processes, including muscle contraction, hormone or neurotransmitter release, gene expression, cell motility, cell division and cell death. The isoform alpha-1G gives rise to T-type calcium currents. T-type calcium channels belong to the "low-voltage activated (LVA)" group and are strongly blocked by mibefradil. A particularity of this type of channels is an opening at quite negative potentials and a voltage-dependent inactivation. T-type channels serve pacemaking functions in both central neurons and cardiac nodal cells and support calcium signaling in secretory cells and vascular smooth muscle. They may also be involved in the modulation of firing patterns of neurons which is important for information processing as well as in cell growth processes

Transport:
Calcium: Extracellular Space => Cardiomyocyte, Cytosol; transporter in Cardiomyocyte, Cell Membrane